MNXR200875: reaction in the MetaNetX namespace

Reaction: NADH + 2 H(+) + (E)-4-hydroxynon-2-enoate = (E)-4-hydroxynon-2-enal + NAD(+) + H2O
Mass and charge balanced.
Compounds:
- NADH (MNXM10; chebi:57945), C21H27N7O14P2, charge -2, SMILES NC(=O)C1=CN([C@@H]2O[C@H](COP(=O)([O-])OP(=O)([O-])OC[C@H]3O[C@@H](N4C=NC5=C4N=CN=C5N)[C@H](O)[C@@H]3O)[C@@H](O)[C@H]2O)C=CC1
- H(+) (MNXM1; mnx:PROTON), H, charge 1, SMILES [H+]
- (E)-4-hydroxynon-2-enoate (MNXM746911; chebi:142920), C9H15O3, charge -1, SMILES CCCCCC(O)/C=C/C(=O)[O-]
- (E)-4-hydroxynon-2-enal (MNXM1371961; chebi:58968), C9H16O2, charge 0, SMILES CCCCCC(O)/C=C/C=O
- NAD(+) (MNXM8; chebi:57540), C21H26N7O14P2, charge -1, SMILES NC(=O)C1=CC=C[N+]([C@@H]2O[C@H](COP(=O)([O-])OP(=O)([O-])OC[C@H]3O[C@@H](N4C=NC5=C4N=CN=C5N)[C@H](O)[C@@H]3O)[C@@H](O)[C@H]2O)=C1
- H2O (WATER; mnx:WATER), H2O, charge 0, SMILES [H]O[H]

The same reaction in each source database:
- Rhea 67248: (E)-4-hydroxynon-2-enal + NAD(+) + H2O = (E)-4-hydroxynon-2-enoate + NADH + 2 H(+)
